Biosynthesis of L-2-amino-4-methoxy-trans-3-butenoic acid in Pseudomonas aeruginosa PAO1

Organism: Pseudomonas aeruginosa PAO1 (NCBI taxon 208964)
Biosynthetic class: NRPS, Type I
Locus: AE004091.2, positions 2532659-2545669
Annotation: completeness unknown, quality questionable.

Compounds
- L-2-amino-4-methoxy-trans-3-butenoic acid: C5H9NO3, 131.0582 Da; SMILES CO\C=C\[C@H](N)C(O)=O; bioactivity: antibacterial, cytotoxic; database ids npatlas:NPA017445

Genes, in cluster order
- ambE (PA2302, AAG05690.1): AmbE. predicted role: biosynthetic; domain order AMP-binding - PCP - Condensation_DCL - PP-binding - Thioesterase
- ambD (PA2303, AAG05691.1): AmbD. predicted role: biosynthetic, additional; domain order TauD
- ambC (PA2304, AAG05692.1): AmbC. predicted role: biosynthetic, additional; domain order TauD
- ambB (PA2305, AAG05693.1): AmbB. predicted role: biosynthetic; domain order AMP-binding - PP-binding - Condensation_LCL
- ambA (PA2306, AAG05694.1): AmbA. predicted role: transport

References: PMID 20543073, PMID 29633497